MNXR163831: [lipoyl-carrier protein E2]-N6-(octanoyl)-L-lysine:[Fe-S] cluster scaffold protein carrying a [4Fe-4S]2+ cluster sulfurtransferase

Reaction: [Lipoyl-carrier protein E2]-N6-octanoyl-L-lysine (MNXM1089647) + 2 Reduced [2Fe-2S] ferredoxin (MNXM1096341) + [Fe-S] cluster scaffold protein carrying a [4Fe-4S]2+ cluster (MNXM1096343) + 2 S-adenosyl-L-methionine (MNXM1363767) = 2 Oxidized [2Fe-2S] ferredoxin (MNXM1096342) + [Fe-S] cluster scaffold protein (MNXM1096344) + 2 5'-deoxyadenosine (MNXM1103313) + 2 hydrogen sulfide (MNXM1366460) + 4 Fe(2+) (MNXM1370983) + Enzyme N6-(dihydrolipoyl)lysine (MNXM731216) + 2 L-methionine (MNXM738804)
Not balanced or not checked.
Compounds:
- [Lipoyl-carrier protein E2]-N6-octanoyl-L-lysine (MNXM1089647; keggC:C22160), C8H16NO*, charge 0, SMILES [*]NC(=O)CCCCCCC
- Reduced [2Fe-2S] ferredoxin (MNXM1096341; keggC:C22150)
- [Fe-S] cluster scaffold protein carrying a [4Fe-4S]2+ cluster (MNXM1096343; keggC:C22154)
- S-adenosyl-L-methionine (MNXM1363767; chebi:59789), C15H23N6O5S, charge 1, SMILES C[S+](CC[C@H]([NH3+])C(=O)[O-])C[C@H]1O[C@@H](N2C=NC3=C2N=CN=C3N)[C@H](O)[C@@H]1O
- Oxidized [2Fe-2S] ferredoxin (MNXM1096342; keggC:C22151)
- [Fe-S] cluster scaffold protein (MNXM1096344; keggC:C22155)
- 5'-deoxyadenosine (MNXM1103313; chebi:17319), C10H13N5O3, charge 0, SMILES C[C@H]1O[C@@H](N2C=NC3=C2N=CN=C3N)[C@H](O)[C@@H]1O
- hydrogen sulfide (MNXM1366460; chebi:29919), HS, charge -1, SMILES [H][S-]
- Fe(2+) (MNXM1370983; chebi:29033), Fe, charge 2, SMILES [Fe+2]
- Enzyme N6-(dihydrolipoyl)lysine (MNXM731216; keggC:C15973), C8H16NOS2*, charge 0, SMILES [*]NC(=O)CCCC[C@@H](S)CCS
- L-methionine (MNXM738804; chebi:57844), C5H11NO2S, charge 0, SMILES CSCC[C@H]([NH3+])C(=O)[O-]
EC numbers: 2.8.1.8 (lipoyl synthase)

The same reaction in each source database:
- KEGG R12423 ([lipoyl-carrier protein E2]-N6-(octanoyl)-L-lysine:[Fe-S] cluster scaffold protein carrying a [4Fe-4S]2+ cluster sulfurtransferase): [Lipoyl-carrier protein E2]-N6-octanoyl-L-lysine + [Fe-S] cluster scaffold protein carrying a [4Fe-4S]2+ cluster + 2 S-Adenosyl-L-methionine + 2 Reduced [2Fe-2S] ferredoxin + 8 H+ <=> Enzyme N6-(dihydrolipoyl)lysine + [Fe-S] cluster scaffold protein + 2 Hydrogen sulfide + 4 Fe2+ + 2 L-Methionine + 2 5'-Deoxyadenosine + 2 Oxidized [2Fe-2S] ferredoxin
